CASP7: innate immunity interactions
Curated in InnateDB. Organism: Homo sapiens.

CASP7 cleaves PARP1 (cleavage reaction; CASP7 as enzyme, PARP1 as enzyme target). enzymatic study, PMID 9875225
CASP7 cleaves PLA2G4A (cleavage reaction; CASP7 as enzyme, PLA2G4A as enzyme target). enzymatic study, PMID 9875225